Organism: Homo sapiens
Source: DisGeNet, disease

Members (3):
GRIN2A, MFSD2A, TTPA

Category: Verbal Fluency Disorders